anhydrovitamin A
Mus musculus, Comparative Toxicogenomics Database, MeSH C031469

Effects on cell and tissue processes:
- 14-hydroxy-4,14-retro-retinol inhibits the reaction [[anhydrovitamin A results in increased actin filament organization] which results in increased positive regulation of apoptotic process], in T-Lymphocytes, Cell Line, Tumor, Actin Cytoskeleton (PMID 10393808)
- [anhydrovitamin A results in increased actin filament organization] which results in increased positive regulation of apoptotic process, in T-Lymphocytes, Cell Line, Tumor, Actin Cytoskeleton (PMID 10393808)
- anhydrovitamin A results in increased cell death, in Th1 Cells (PMID 18676402)
- PARP1 protein promotes the reaction [anhydrovitamin A results in increased cell death], in Fibroblasts, Cells, Cultured (PMID 18676402)
